# LndYR - Frankineae/Propionibacterineae/Pseudonocardiaceae

Organism: Frankineae/Propionibacterineae/Pseudonocardiaceae
Source: RegPrecise 3
Regulator type: Transcription factor
Genomes: Frankia sp. EAN1pec (3 genes); Saccharopolyspora erythraea NRRL 2338 (3 genes); Actinosynnema mirum DSM 43827 (3 genes); Saccharomonospora viridis DSM 43017 (3 genes); Nakamurella multipartita DSM 44233 (4 genes)
Most common sites: GAACCATCAGCGACCTAATGAACA, ATTATCCTATGGTCATAGGTAATT, GGTGTACCTGTTATCTAGTGTCTT, GGTTACCTACATGACTAATGAACC, GGTACACTAGTTAACTAGTCTTCT, ATTGCACTAGTTGAGTAGTGTAAT

Regulated gene orthologs, most conserved first:
- lndYR (Transcriptional regulator of landomycin production, GntR family): 5 of 5 genomes (Franean1_1345, SACE_7195, Amir_6371, Svir_39240, Namu_3575)
- lndWA (Landomycin ABC transporter, ATP-binding protein): 5 of 5 genomes (Franean1_1344, SACE_7194, Amir_6370, Svir_39230, Namu_3574)
- lndWP (Landomycin ABC transporter, permease protein): 4 of 5 genomes (Franean1_1343, SACE_7193, Amir_6369, Svir_39220)

Biological process: Antibiotic resistance
Regulator family: GntR/Others
